Haecon_GEMv05: Transport reactions (part 8 of 17)
Organism: Haemonchus contortus
3575 reactions and 234 genes.

1245. MAR05440
   bilirubin [extracellular] => bilirubin [cytosol]
   Evidence: PMID 12883891, 12856180, 11023036, 1554704, 18021224, 4553030, 793184, 8725559, 8781017, 12739169

1246. MAR05442
   ATP [cytosol] + GSH [cytosol] + H2O [cytosol] => ADP [cytosol] + GSH [extracellular] + H+ [cytosol] + Pi [cytosol]
   Genes: V3C99_019165

1247. MAR05443
   ATP [cytosol] + glutathionyl-leukotriene C4 [cytosol] + H2O [cytosol] => ADP [cytosol] + glutathionyl-leukotriene C4 [extracellular] + H+ [cytosol] + Pi [cytosol]
   Genes: V3C99_019165

1248. MAR05444
   ATP [cytosol] + H2O [cytosol] + S-glutathionyl-2-4-dinitrobenzene [cytosol] => ADP [cytosol] + H+ [cytosol] + Pi [cytosol] + S-glutathionyl-2-4-dinitrobenzene [extracellular]
   Genes: V3C99_019165

1249. MAR05445
   ATP [cytosol] + H2O [cytosol] + S-glutathionyl-ethacrynic acid [cytosol] => ADP [cytosol] + H+ [cytosol] + Pi [cytosol] + S-glutathionyl-ethacrynic acid [extracellular]
   Genes: V3C99_019165

1250. MAR05993
   citrate [extracellular] + H+ [extracellular] => citrate [cytosol] + H+ [cytosol]

1251. MAR05994
   citrate [extracellular] + Na+ [extracellular] => citrate [cytosol] + Na+ [cytosol]
   Genes: V3C99_002346 or V3C99_002695 or V3C99_010057

1252. MAR05995
   citrate [extracellular] + 2 Na+ [extracellular] => citrate [cytosol] + 2 Na+ [cytosol]
   Genes: V3C99_002346 or V3C99_002695 or V3C99_010057

1253. MAR05996
   citrate [extracellular] + 3 Na+ [extracellular] => citrate [cytosol] + 3 Na+ [cytosol]
   Genes: V3C99_002346 or V3C99_002695 or V3C99_004581 or V3C99_010057
   Evidence: PMID 12739168, 12915942

1254. MAR05997
   citrate [extracellular] + 4 Na+ [extracellular] => citrate [cytosol] + 4 Na+ [cytosol]
   Genes: V3C99_002346 or V3C99_002695 or V3C99_010057
   Evidence: PMID 12915942

1255. MAR06244
   2 K+ [cytosol] + 2 Na+ [extracellular] + serotonin [extracellular] => 2 K+ [extracellular] + 2 Na+ [cytosol] + serotonin [cytosol]
   Genes: V3C99_006008

1256. MAR06251
   LTD4 [cytosol] <=> LTD4 [extracellular]
   Evidence: PMID 12883891, 12856180, 11023036, 1554704, 18021224, 4553030, 793184, 8725559, 8781017, 12739169

1257. MAR06424
   alpha-tocotrienol [cytosol] <=> alpha-tocotrienol [extracellular]

1258. MAR06439
   gamma-tocotrienol [extracellular] => gamma-tocotrienol [cytosol]

1259. MAR06440
   gamma-tocotrienol [cytosol] <=> gamma-tocotrienol [endoplasmic reticulum]

1260. MAR06462
   gamma-tocopherol [cytosol] <=> gamma-tocopherol [extracellular]

1261. MAR06512
   FAD [cytosol] <=> FAD [extracellular]
   Genes: V3C99_005618 or V3C99_005619 or V3C99_007982 or V3C99_010675 or V3C99_014689 or V3C99_016689
   Evidence: PMID 14977409, 17466261

1262. MAR06516
   hydrogen-cyanide [cytosol] <=> hydrogen-cyanide [extracellular]

1263. MAR07109
   benzo[a]pyrene [extracellular] => benzo[a]pyrene [cytosol]

1264. MAR07111
   naphthalene [extracellular] => naphthalene [cytosol]

1265. MAR07113
   aflatoxin B1 [extracellular] => aflatoxin B1 [cytosol]

1266. MAR07115
   trichloroethene [extracellular] => trichloroethene [cytosol]

1267. MAR07117
   bromobenzene [extracellular] => bromobenzene [cytosol]

1268. MAR07119
   7,12-dimethylbenz[a]anthracene [extracellular] => 7,12-dimethylbenz[a]anthracene [cytosol]

1269. MAR07121
   4-(n-nitrosomethylamino)-1-(3-pyridyl)-1-butanone [extracellular] => 4-(n-nitrosomethylamino)-1-(3-pyridyl)-1-butanone [cytosol]

1270. MAR07123
   1-nitronaphthalene [extracellular] => 1-nitronaphthalene [cytosol]

1271. MAR07125
   1,1-dichloroethylene [extracellular] => 1,1-dichloroethylene [cytosol]

1272. MAR07127
   1,2-dibromoethane [extracellular] => 1,2-dibromoethane [cytosol]

1273. MAR07223
   heparan sulfate proteoglycan [Golgi apparatus] => heparan sulfate proteoglycan [extracellular]

1274. MAR07224
   heparan sulfate proteoglycan [extracellular] => heparan sulfate proteoglycan [lysosome]

1275. MAR07253
   xylitol [cytosol] <=> xylitol [extracellular]

1276. MAR07372
   keratan sulfate I [Golgi apparatus] => keratan sulfate I [extracellular]

1277. MAR07374
   keratan sulfate I [extracellular] => keratan sulfate I [lysosome]

1278. MAR07453
   keratan sulfate II (core 2-linked) [Golgi apparatus] => keratan sulfate II (core 2-linked) [extracellular]

1279. MAR07454
   keratan sulfate II (core 2-linked) [extracellular] => keratan sulfate II (core 2-linked) [lysosome]

1280. MAR07482
   keratan sulfate II (core 4-linked) [Golgi apparatus] => keratan sulfate II (core 4-linked) [extracellular]

1281. MAR07483
   keratan sulfate II (core 4-linked) [extracellular] => keratan sulfate II (core 4-linked) [lysosome]

1282. MAR07511
   chondroitin sulfate B - dermatan sulfate (IdoA2S-GalNAc4S) proteoglycan [Golgi apparatus] => chondroitin sulfate B - dermatan sulfate (IdoA2S-GalNAc4S) proteoglycan [extracellular]

1283. MAR07512
   chondroitin sulfate B - dermatan sulfate (IdoA2S-GalNAc4S) proteoglycan [extracellular] => chondroitin sulfate B - dermatan sulfate (IdoA2S-GalNAc4S) proteoglycan [lysosome]

1284. MAR07523
   chondroitin sulfate C (GalNAc6S-GlcA) proteoglycan [Golgi apparatus] => chondroitin sulfate C (GalNAc6S-GlcA) proteoglycan [extracellular]

1285. MAR07524
   chondroitin sulfate C (GalNAc6S-GlcA) proteoglycan [extracellular] => chondroitin sulfate C (GalNAc6S-GlcA) proteoglycan [lysosome]

1286. MAR07539
   chondroitin sulfate D (GlcNAc6S-GlcA2S) proteoglycan [Golgi apparatus] => chondroitin sulfate D (GlcNAc6S-GlcA2S) proteoglycan [extracellular]

1287. MAR07540
   chondroitin sulfate D (GlcNAc6S-GlcA2S) proteoglycan [extracellular] => chondroitin sulfate D (GlcNAc6S-GlcA2S) proteoglycan [lysosome]

1288. MAR07555
   chondroitin sulfate E (GalNAc4,6diS-GlcA) proteoglycan [Golgi apparatus] => chondroitin sulfate E (GalNAc4,6diS-GlcA) proteoglycan [extracellular]

1289. MAR07556
   chondroitin sulfate E (GalNAc4,6diS-GlcA) proteoglycan [extracellular] => chondroitin sulfate E (GalNAc4,6diS-GlcA) proteoglycan [lysosome]

1290. MAR07579
   PA6 [Golgi apparatus] => PA6 [extracellular]

1291. MAR07581
   PA6 [extracellular] => PA6 [lysosome]

1292. MAR07583
   n2m2nmasn [Golgi apparatus] <=> n2m2nmasn [extracellular]

1293. MAR07584
   n2m2nmasn [extracellular] => n2m2nmasn [lysosome]

1294. MAR07608
   2-acetyl-1-alkyl-sn-glycero-3-phosphocholine [cytosol] <=> 2-acetyl-1-alkyl-sn-glycero-3-phosphocholine [extracellular]

1295. MAR07609
   1-organyl-2-lyso-sn-glycero-3-phosphocholine [cytosol] <=> 1-organyl-2-lyso-sn-glycero-3-phosphocholine [extracellular]

1296. MAR07634
   3 5-hydroxy-L-tryptophan [cytosol] + 2 ATP [cytosol] + 2 H2O [cytosol] => 3 5-hydroxy-L-tryptophan [extracellular] + 2 ADP [cytosol] + 2 H+ [cytosol] + 2 Pi [cytosol]
   Genes: V3C99_017761

1297. MAR07635
   3 adrenaline [cytosol] + 2 ATP [cytosol] + 2 H2O [cytosol] => 2 ADP [cytosol] + 3 adrenaline [extracellular] + 2 H+ [cytosol] + 2 Pi [cytosol]
   Genes: V3C99_017761

1298. MAR07645
   D-alanine [extracellular] + H+ [extracellular] => D-alanine [cytosol] + H+ [cytosol]
   Genes: V3C99_000117

1299. MAR07646
   D-alanine [cytosol] => D-alanine [peroxisome]
   Genes: V3C99_000117

1300. MAR08688
   D-alanine [cytosol] + H+ [cytosol] <=> D-alanine [lysosome] + H+ [lysosome]
   Genes: V3C99_000117

1301. MAR07660
   apoC-lys [cytosol] <=> apoC-lys [extracellular]

1302. MAR07679
   1-methylnicotinamide [cytosol] + ATP [cytosol] + H2O [cytosol] => 1-methylnicotinamide [extracellular] + ADP [cytosol] + H+ [cytosol] + Pi [cytosol]

1303. MAR07680
   cys-gly [extracellular] + 2 H+ [extracellular] => cys-gly [cytosol] + 2 H+ [cytosol]
   Genes: V3C99_005060

1304. MAR07690
   PNP [cytosol] <=> PNP [extracellular]

1305. MAR07691
   ATP [cytosol] + cAMP [cytosol] + H2O [cytosol] => ADP [cytosol] + cAMP [extracellular] + H+ [cytosol] + Pi [cytosol]
   Genes: V3C99_019165

1306. MAR07692
   ATP [cytosol] + cGMP [cytosol] + H2O [cytosol] => ADP [cytosol] + cGMP [extracellular] + H+ [cytosol] + Pi [cytosol]
   Genes: V3C99_019165

1307. MAR07774
   NAD+ [cytosol] => NAD+ [extracellular]

1308. MAR07781
   ADP [cytosol] => ADP [extracellular]

1309. MAR07787
   CTP [cytosol] => CTP [extracellular]

1310. MAR07798
   CO [cytosol] <=> CO [extracellular]

1311. MAR07896
   ethanolamine [cytosol] <=> ethanolamine [extracellular]

1312. MAR07898
   ITP [cytosol] <=> ITP [extracellular]

1313. MAR07900
   dITP [cytosol] <=> dITP [extracellular]

1314. MAR07901
   hemoglobin [cytosol] <=> hemoglobin [extracellular]
   Evidence: PMID 12883891, 12856180, 11023036, 1554704, 18021224, 4553030, 793184, 8725559, 8781017, 12739169

1315. MAR07904
   Na+ [extracellular] + selenate [extracellular] => Na+ [cytosol] + selenate [cytosol]
   Genes: V3C99_002346 or V3C99_002695 or V3C99_010057

1316. MAR07906
   dihydroneopterin [cytosol] <=> dihydroneopterin [extracellular]

1317. MAR07946
   estrone 3-sulfate [extracellular] + 2 Na+ [extracellular] => estrone 3-sulfate [cytosol] + 2 Na+ [cytosol]
   Genes: V3C99_000669 or V3C99_010964

1318. MAR07961
   6beta-hydroxytestosterone [cytosol] <=> 6beta-hydroxytestosterone [extracellular]

1319. MAR07964
   ATP [cytosol] + estrone-glucuronide [cytosol] + H2O [cytosol] => ADP [cytosol] + estrone-glucuronide [extracellular] + H+ [cytosol] + Pi [cytosol]
   Genes: V3C99_017265

1320. MAR07967
   androsterone-glucuronide [cytosol] + ATP [cytosol] + H2O [cytosol] => ADP [cytosol] + androsterone-glucuronide [extracellular] + H+ [cytosol] + Pi [cytosol]
   Genes: V3C99_017265

1321. MAR07975
   5alpha-dihydrotestosterone-sulfate [cytosol] <=> 5alpha-dihydrotestosterone-sulfate [extracellular]

1322. MAR07979
   testosterone sulfate [cytosol] <=> testosterone sulfate [extracellular]

1323. MAR07982
   ATP [cytosol] + etiocholan-3alpha-ol-17-one 3-glucuronide [cytosol] + H2O [cytosol] => ADP [cytosol] + etiocholan-3alpha-ol-17-one 3-glucuronide [extracellular] + H+ [cytosol] + Pi [cytosol]
   Genes: V3C99_017265

1324. MAR07986
   16-glucuronide-estriol [cytosol] + ATP [cytosol] + H2O [cytosol] => 16-glucuronide-estriol [extracellular] + ADP [cytosol] + H+ [cytosol] + Pi [cytosol]
   Genes: V3C99_017265

1325. MAR07990
   5alpha-dihydrotestosterone-glucuronide [cytosol] + ATP [cytosol] + H2O [cytosol] => 5alpha-dihydrotestosterone-glucuronide [extracellular] + ADP [cytosol] + H+ [cytosol] + Pi [cytosol]
   Genes: V3C99_017265

1326. MAR07994
   vitamin D2 [cytosol] <=> vitamin D2 [extracellular]

1327. MAR07997
   25-hydroxyvitamin D2 [cytosol] <=> 25-hydroxyvitamin D2 [extracellular]

1328. MAR08010
   calcidiol [cytosol] <=> calcidiol [extracellular]

1329. MAR08023
   [protein]-L-lysine [cytosol] <=> [protein]-L-lysine [extracellular]

1330. Peptide (Lysine) Nuclear Transport via Diffusion (MAR01597), EC 3.1.4.17
   [protein]-L-lysine [extracellular] <=> [protein]-L-lysine [nucleus]

1331. MAR08024
   [protein]-L-lysine [cytosol] <=> [protein]-L-lysine [nucleus]

1332. MAR08033
   4-hydroxy-debrisoquine [cytosol] <=> 4-hydroxy-debrisoquine [extracellular]

1333. MAR08035
   4-nitrocatechol [cytosol] <=> 4-nitrocatechol [extracellular]

1334. MAR08039
   coumarin [cytosol] <=> coumarin [extracellular]

1335. MAR08041
   umbelliferone [cytosol] <=> umbelliferone [extracellular]

1336. MAR08042
   antipyrine [cytosol] <=> antipyrine [extracellular]

1337. MAR08044
   edaravone [cytosol] <=> edaravone [extracellular]

1338. MAR08045
   omeprazole [cytosol] <=> omeprazole [extracellular]

1339. MAR08047
   5-hydroxy-omeprazole [cytosol] <=> 5-hydroxy-omeprazole [extracellular]

1340. MAR08048
   paclitaxel [cytosol] <=> paclitaxel [extracellular]

1341. MAR08050
   6-hydroxypaclitaxel [cytosol] <=> 6-hydroxypaclitaxel [extracellular]

1342. MAR08051
   tolbutamide [cytosol] <=> tolbutamide [extracellular]

1343. MAR08053
   4-hydroxy-tolbutamide [cytosol] <=> 4-hydroxy-tolbutamide [extracellular]

1344. MAR08054
   nifedipine [cytosol] <=> nifedipine [extracellular]

1345. MAR08056
   hydroxy-nifedipine [cytosol] <=> hydroxy-nifedipine [extracellular]

1346. MAR08057
   ebastine [cytosol] <=> ebastine [extracellular]

1347. MAR08061
   hydroxylated-ebastine [cytosol] <=> hydroxylated-ebastine [extracellular]

1348. MAR08073
   deoxyribose [cytosol] <=> deoxyribose [extracellular]

1349. MAR08079
   2-methylcitrate [cytosol] <=> 2-methylcitrate [extracellular]

1350. MAR08080
   3,4-dihydroxyphenylethyleneglycol [cytosol] <=> 3,4-dihydroxyphenylethyleneglycol [extracellular]

1351. MAR08095
   norepinephrine sulfate [cytosol] => norepinephrine sulfate [extracellular]

1352. MAR08101
   4-nitrophenyl-sulfate [cytosol] <=> 4-nitrophenyl-sulfate [extracellular]

1353. MAR08103
   4-pyridoxate [cytosol] + ATP [cytosol] + H2O [cytosol] => 4-pyridoxate [extracellular] + ADP [cytosol] + H+ [cytosol] + Pi [cytosol]

1354. MAR08104
   5-alpha-dihydrotestosterone [cytosol] <=> 5-alpha-dihydrotestosterone [extracellular]

1355. MAR08154
   gal-glcnac-gal-globoside [cytosol] <=> gal-glcnac-gal-globoside [extracellular]

1356. MAR08158
   sialyl(1,3)-sialyl(2,6)-galactosylgloboside [cytosol] <=> sialyl(1,3)-sialyl(2,6)-galactosylgloboside [extracellular]

1357. MAR08161
   sialyl(2,3)-sialyl(2,6)-galactosylgloboside [cytosol] <=> sialyl(2,3)-sialyl(2,6)-galactosylgloboside [extracellular]

1358. MAR08164
   disialylgalactosylgloboside [cytosol] <=> disialylgalactosylgloboside [extracellular]

1359. MAR08214
   digalactosylceramidesulfate [cytosol] <=> digalactosylceramidesulfate [extracellular]

1360. MAR08223
   fucosyl-galactosylgloboside [cytosol] <=> fucosyl-galactosylgloboside [extracellular]

1361. MAR08225
   acetyl-CoA [cytosol] <=> acetyl-CoA [Golgi apparatus]
   Genes: V3C99_013341

1362. MAR08229
   9-O-acetylated-GD3 [cytosol] <=> 9-O-acetylated-GD3 [extracellular]

1363. MAR08231
   9-O-acetylated-GT3 [cytosol] <=> 9-O-acetylated-GT3 [extracellular]

1364. MAR08240
   sphinganine-1-phosphate [cytosol] <=> sphinganine-1-phosphate [extracellular]

1365. MAR08247
   sphingosylphosphorylcholine [cytosol] <=> sphingosylphosphorylcholine [extracellular]

1366. MAR08253
   galgalgalthcrm heparan sulfate [cytosol] <=> galgalgalthcrm heparan sulfate [extracellular]

1367. MAR08266
   fucacgalfucgalacglcgalgluside heparan sulfate [cytosol] <=> fucacgalfucgalacglcgalgluside heparan sulfate [extracellular]

1368. MAR08270
   fucgalfucgalacglcgalgluside heparan sulfate [cytosol] <=> fucgalfucgalacglcgalgluside heparan sulfate [extracellular]

1369. MAR08273
   glycolipid [cytosol] <=> glycolipid [extracellular]

1370. MAR08283
   galfuc12gal14acglcgalgluside heparan sulfate [cytosol] <=> galfuc12gal14acglcgalgluside heparan sulfate [extracellular]

1371. MAR08290
   type III A glycolipid [cytosol] <=> type III A glycolipid [extracellular]

1372. MAR08297
   type IIIAb [cytosol] <=> type IIIAb [extracellular]

1373. MAR08300
   galfucgalacglcgal14acglcgalgluside heparan sulfate [cytosol] <=> galfucgalacglcgal14acglcgalgluside heparan sulfate [extracellular]

1374. MAR08304
   galgalfucfucgalacglcgalacglcgal14acglcgalgluside heparan sulfate [cytosol] <=> galgalfucfucgalacglcgalacglcgal14acglcgalgluside heparan sulfate [extracellular]

1375. MAR08311
   fucfucfucgalacglc13galacglcgal14acglcgalgluside heparan sulfate [cytosol] <=> fucfucfucgalacglc13galacglcgal14acglcgalgluside heparan sulfate [extracellular]

1376. MAR08313
   fucfuc132galacglcgal14acglcgalgluside heparan sulfate [cytosol] <=> fucfuc132galacglcgal14acglcgalgluside heparan sulfate [extracellular]

1377. MAR08315
   fucfucfucgalacglcgal14acglcgalgluside heparan sulfate [cytosol] <=> fucfucfucgalacglcgal14acglcgalgluside heparan sulfate [extracellular]

1378. MAR08321
   IV3Neu5Ac,III4Fuc-Lc4Cer [cytosol] <=> IV3Neu5Ac,III4Fuc-Lc4Cer [extracellular]

1379. MAR08324
   lacto-N-fucopentaosyl-III-ceramide [cytosol] <=> lacto-N-fucopentaosyl-III-ceramide [extracellular]

1380. MAR08329
   3,8-LD1 [cytosol] <=> 3,8-LD1 [extracellular]

1381. MAR08336
   III3Fuc-nLc6Cer [cytosol] <=> III3Fuc-nLc6Cer [extracellular]

1382. MAR08339
   VI3NeuAc-nLc6Cer [cytosol] <=> VI3NeuAc-nLc6Cer [extracellular]

1383. MAR08340
   L-arabinose [cytosol] <=> L-arabinose [extracellular]

1384. MAR08343
   L-arabitol [cytosol] => L-arabitol [extracellular]

1385. MAR08374
   chitin-component [cytosol] <=> chitin-component [extracellular]

1386. MAR08408
   H2O2 [cytosol] <=> H2O2 [extracellular]

1387. MAR08420
   2,6-dimethylheptanoyl-carnitine [cytosol] <=> 2,6-dimethylheptanoyl-carnitine [extracellular]

1388. MAR08520
   1-alkyl-2-lysoglycerol-3-phosphocholine [cytosol] <=> 1-alkyl-2-lysoglycerol-3-phosphocholine [extracellular]

1389. MAR08536
   tyramine-O-sulfate [cytosol] => tyramine-O-sulfate [extracellular]

1390. MAR08567
   maltodecaose [cytosol] <=> maltodecaose [extracellular]

1391. MAR08586
   maltose [cytosol] <=> maltose [extracellular]
   Genes: V3C99_013639 or V3C99_013640 or V3C99_013641

1392. MAR08593
   androsterone [cytosol] <=> androsterone [extracellular]

1393. MAR08595
   limonene [cytosol] <=> limonene [extracellular]

1394. MAR08597
   (-)-trans-carveol [cytosol] <=> (-)-trans-carveol [extracellular]

1395. MAR08599
   perillyl alcohol [cytosol] <=> perillyl alcohol [extracellular]

1396. MAR08600
   (+)-alpha-pinene [cytosol] <=> (+)-alpha-pinene [extracellular]

1397. MAR08602
   alpha-pinene-oxide [cytosol] <=> alpha-pinene-oxide [extracellular]

1398. MAR08612
   aquacob(III)alamin [extracellular] => aquacob(III)alamin [cytosol]

1399. MAR08678
   cortisol [cytosol] <=> cortisol [extracellular]

1400. MAR08679
   corticosterone [cytosol] <=> corticosterone [extracellular]

1401. MAR08686
   3-mercaptolactate-cysteine-disulfide [cytosol] => 3-mercaptolactate-cysteine-disulfide [extracellular]

1402. MAR08696
   beta-carotene [cytosol] <=> beta-carotene [extracellular]

1403. MAR08723
   dopamine-3-O-sulfate [cytosol] => dopamine-3-O-sulfate [extracellular]

1404. MAR08732
   3 Na+ [extracellular] + selenate [extracellular] => 3 Na+ [cytosol] + selenate [cytosol]
   Genes: V3C99_002346 or V3C99_002695 or V3C99_010057

1405. MAR08760
   D-tagatose [extracellular] => D-tagatose [cytosol]
   Evidence: PMID 33715524

1406. MAR08797
   phenylacetylglutamine [cytosol] <=> phenylacetylglutamine [extracellular]

1407. MAR08846
   dehydroascorbic acid [cytosol] <=> dehydroascorbic acid [extracellular]
   Genes: V3C99_013639 or V3C99_013640 or V3C99_013641

1408. MAR08849
   3,5,3-triiodothyronine-4-sulfate [cytosol] => 3,5,3-triiodothyronine-4-sulfate [extracellular]

1409. MAR08850
   ATP [cytosol] + H2O [cytosol] + testosterone glucuronide [cytosol] => ADP [cytosol] + H+ [cytosol] + Pi [cytosol] + testosterone glucuronide [extracellular]
   Genes: V3C99_017265

1410. MAR08852
   testosterone [cytosol] <=> testosterone [extracellular]

1411. MAR08853
   3 Na+ [extracellular] + thiosulfate [extracellular] => 3 Na+ [cytosol] + thiosulfate [cytosol]
   Genes: V3C99_002346 or V3C99_002695 or V3C99_010057

1412. MAR08854
   thromboxane A2 [cytosol] <=> thromboxane A2 [extracellular]

1413. MAR08863
   12-hydroxydodecanoic acid [cytosol] <=> 12-hydroxydodecanoic acid [extracellular]

1414. MAR08864
   14-hydroxytetradecanoic acid [cytosol] <=> 14-hydroxytetradecanoic acid [extracellular]

1415. MAR08865
   16-hydroxyhexadecanoic acid [cytosol] <=> 16-hydroxyhexadecanoic acid [extracellular]

1416. MAR08866
   19-hydroxytestosterone [cytosol] <=> 19-hydroxytestosterone [extracellular]

1417. MAR08869
   aflatoxin B1-exo-8,9-epoxide [cytosol] <=> aflatoxin B1-exo-8,9-epoxide [extracellular]

1418. MAR08870
   estradiol-17beta [cytosol] <=> estradiol-17beta [extracellular]

1419. MAR08873
   IV3NeuAc,III3Fuc-nLc4Cer [cytosol] <=> IV3NeuAc,III3Fuc-nLc4Cer [extracellular]

1420. MAR08878
   globoside [cytosol] <=> globoside [extracellular]

1421. MAR08881
   GD1beta [cytosol] <=> GD1beta [extracellular]

1422. MAR08883
   GD1c [cytosol] <=> GD1c [extracellular]

1423. MAR08893
   glycerate [cytosol] => glycerate [extracellular]

1424. MAR08896
   GP1calpha [cytosol] <=> GP1calpha [extracellular]

1425. MAR08898
   GP1c [cytosol] <=> GP1c [extracellular]

1426. MAR08899
   GQ1balpha [cytosol] <=> GQ1balpha [extracellular]

1427. MAR08901
   GQ1b [cytosol] <=> GQ1b [extracellular]

1428. MAR08903
   GT1a [cytosol] <=> GT1a [extracellular]

1429. MAR08905
   4-hydroxy-17beta-estradiol [cytosol] <=> 4-hydroxy-17beta-estradiol [extracellular]

1430. MAR08907
   4-hydroxyphenylacetate [cytosol] <=> 4-hydroxyphenylacetate [extracellular]

1431. MAR08913
   lactose [Golgi apparatus] => lactose [cytosol]

1432. MAR08763
   lactose [cytosol] <=> lactose [lysosome]

1433. MAR08927
   (1R,2S)-naphthalene 1,2-oxide [cytosol] <=> (1R,2S)-naphthalene 1,2-oxide [extracellular]

1434. MAR08931
   progesterone [cytosol] <=> progesterone [extracellular]

1435. MAR09173
   XTP [cytosol] <=> XTP [extracellular]

1436. MAR09175
   itaconate [cytosol] <=> itaconate [extracellular]

1437. MAR09176
   estriol [cytosol] <=> estriol [extracellular]

1438. MAR09182
   D-arginine [cytosol] <=> D-arginine [extracellular]

1439. MAR09183
   ADP-glucose [cytosol] <=> ADP-glucose [extracellular]

1440. MAR09184
   ADP-mannose [cytosol] <=> ADP-mannose [extracellular]

1441. MAR09185
   D-ribulose [cytosol] <=> D-ribulose [extracellular]

1442. MAR09187
   glucose-1,6-bisphosphate [cytosol] <=> glucose-1,6-bisphosphate [extracellular]

1443. MAR09188
   hyodeoxycholate [cytosol] <=> hyodeoxycholate [extracellular]

1444. MAR09189
   glycodeoxycholate [cytosol] <=> glycodeoxycholate [extracellular]

1445. MAR09196
   Fe3+ [extracellular] => Fe3+ [cytosol]
   Genes: V3C99_015995 or V3C99_017246

1446. MAR09610
   Na+ [extracellular] + succinate [extracellular] => Na+ [cytosol] + succinate [cytosol]
   Genes: V3C99_002346 or V3C99_002695 or V3C99_010057

1447. MAR09612
   Na+ [extracellular] + serotonin [extracellular] => Na+ [cytosol] + serotonin [cytosol]

1448. MAR09636
   L-iduronic acid [cytosol] => L-iduronic acid [extracellular]

1449. MAR09637
   5-deoxyadenosine [cytosol] <=> 5-deoxyadenosine [extracellular]

1450. MAR09638
   4-aminobutanal [cytosol] <=> 4-aminobutanal [extracellular]

1451. MAR09639
   alloxan [cytosol] <=> alloxan [extracellular]

1452. MAR09641
   sphingosine [cytosol] <=> sphingosine [extracellular]

1453. MAR09642
   ADP-ribose-2-phosphate [cytosol] <=> ADP-ribose-2-phosphate [extracellular]

1454. MAR09643
   G00040 [cytosol] <=> G00040 [extracellular]

1455. MAR09644
   G00079 [cytosol] <=> G00079 [extracellular]

1456. MAR09645
   G00082 [cytosol] <=> G00082 [extracellular]

1457. MAR09647
   V3(NeuAc)2-Gb5Cer [cytosol] <=> V3(NeuAc)2-Gb5Cer [extracellular]

1458. MAR09651
   G00086 [cytosol] <=> G00086 [extracellular]

1459. MAR09652
   homovanillate [cytosol] => homovanillate [extracellular]

1460. MAR09656
   4-hydroxyretinoic acid [cytosol] <=> 4-hydroxyretinoic acid [extracellular]

1461. MAR09657
   3-deoxy-D-glycero-D-galacto-2-nonulosonic acid [cytosol] <=> 3-deoxy-D-glycero-D-galacto-2-nonulosonic acid [extracellular]

1462. MAR09659
   eumelanin [cytosol] <=> eumelanin [extracellular]

1463. MAR09720
   dolichol [cytosol] => dolichol [extracellular]

1464. MAR09728
   glycogen [cytosol] <=> glycogen [extracellular]

1465. MAR04312
   D-glucitol [cytosol] <=> D-glucitol [extracellular]
   Genes: V3C99_002839 or V3C99_009340 or V3C99_010290 or V3C99_013504 or V3C99_016837

1466. MAR08428
   creatine [cytosol] => creatine [mitochondria]

1467. MAR08430
   creatine-phosphate [mitochondria] => creatine-phosphate [cytosol]

1468. Transport of Creatine Phosphate, Extracellular (Assumed Diffusion) (MAR09927)
   creatine-phosphate [cytosol] <=> creatine-phosphate [extracellular]

1469. MAR08070
   (S)-3-sulfolactate [mitochondria] => (S)-3-sulfolactate [cytosol]

1470. MAR08071
   (S)-3-sulfolactate [cytosol] => (S)-3-sulfolactate [extracellular]

1471. MAR09015
   SAM [cytosol] => SAM [mitochondria]
   Genes: V3C99_001800
   Evidence: PMID 14674884

1472. MAR09020
   FAD [cytosol] => FAD [mitochondria]
   Genes: V3C99_007485 or V3C99_007491
   Evidence: PMID 32166001

1473. MAR00166
   pentanoyl-CoA [cytosol] <=> pentanoyl-CoA [mitochondria]

1474. MAR00172
   heptanoyl-CoA [cytosol] <=> heptanoyl-CoA [mitochondria]

1475. MAR00175
   octanoyl-CoA [cytosol] <=> octanoyl-CoA [mitochondria]

1476. MAR00178
   nonanoyl-CoA [cytosol] <=> nonanoyl-CoA [mitochondria]

1477. MAR00182
   decanoyl-CoA [cytosol] <=> decanoyl-CoA [mitochondria]

1478. MAR00185
   undecanoyl-CoA [cytosol] <=> undecanoyl-CoA [mitochondria]

1479. MAR00578
   acyl-CoA pool [cytosol] => acyl-CoA pool [mitochondria]
   Evidence: PMID 1550861

1480. MAR00587
   CL pool [cytosol] <=> CL pool [mitochondria]

1481. MAR00962
   5(S)-HPETE [cytosol] <=> 5(S)-HPETE [mitochondria]

1482. MAR01145
   5-oxo-6-trans-LTB4 [cytosol] <=> 5-oxo-6-trans-LTB4 [mitochondria]

1483. MAR01173
   3-oxo-10(R)-hydroxy-octadeca-(6E,8E,12Z)-trienoate [cytosol] <=> 3-oxo-10(R)-hydroxy-octadeca-(6E,8E,12Z)-trienoate [mitochondria]

1484. MAR01187
   5-oxo-(6E)-12-epi-LTB4 [cytosol] <=> 5-oxo-(6E)-12-epi-LTB4 [mitochondria]

1485. MAR01215
   3-oxo-10(S)-hydroxy-octadeca-(6E,8E,12Z)-trienoate [cytosol] <=> 3-oxo-10(S)-hydroxy-octadeca-(6E,8E,12Z)-trienoate [mitochondria]

1486. MAR01243
   20-COOH-10,11-dihydro-LTB4 [cytosol] <=> 20-COOH-10,11-dihydro-LTB4 [mitochondria]

1487. MAR01267
   10,11-dihydro-LTB4-CoA [cytosol] => 10,11-dihydro-LTB4-CoA [mitochondria]

1488. MAR01284
   10,11-dihydro-12-epi-LTB4 [cytosol] <=> 10,11-dihydro-12-epi-LTB4 [mitochondria]

1489. MAR01572
   HMG-CoA [cytosol] <=> HMG-CoA [mitochondria]

1490. MAR01602
   5beta-cholestan-3alpha,7alpha,12alpha-triol [cytosol] <=> 5beta-cholestan-3alpha,7alpha,12alpha-triol [mitochondria]
   Evidence: PMID 12543708

1491. MAR01925
   cholesterol-STAR [cytosol] <=> cholesterol-STAR [mitochondria]

1492. MAR01930
   isocaproic-aldehyde [mitochondria] => isocaproic-aldehyde [cytosol]

1493. MAR08100
   isocaproic-aldehyde [cytosol] <=> isocaproic-aldehyde [extracellular]

1494. 4-Methylpentanal Transport, Endoplasmatic Reticulum (MAR00049)
   isocaproic-aldehyde [cytosol] <=> isocaproic-aldehyde [endoplasmic reticulum]
   Evidence: PMID 8428987

1495. MAR01936
   pregnenolone [cytosol] <=> pregnenolone [mitochondria]

1496. MAR01994
   11-deoxycortisol [cytosol] => 11-deoxycortisol [mitochondria]
   Evidence: PMID 15583024

1497. MAR01997
   cortisol [cytosol] <=> cortisol [mitochondria]

1498. MAR02008
   11-deoxycorticosterone [cytosol] => 11-deoxycorticosterone [mitochondria]
   Evidence: PMID 15583024

1499. MAR02012
   aldosterone [mitochondria] => aldosterone [cytosol]

1500. MAR02013
   aldosterone [cytosol] <=> aldosterone [extracellular]

1501. MAR02065
   estrone-2,3-quinone [cytosol] <=> estrone-2,3-quinone [mitochondria]

1502. MAR02080
   estrone-3,4-quinone [cytosol] <=> estrone-3,4-quinone [mitochondria]

1503. MAR02094
   17beta-estradiol-3,4-quinone [cytosol] + H+ [inner mitochondria] => 17beta-estradiol-3,4-quinone [mitochondria] + H+ [mitochondria]

1504. MAR02105
   17beta-estradiol-2,3-quinone [cytosol] <=> 17beta-estradiol-2,3-quinone [mitochondria]

1505. MAR02127
   calcitriol [cytosol] <=> calcitriol [mitochondria]

1506. MAR03762
   2-methyl-3-oxopropanoate [cytosol] <=> 2-methyl-3-oxopropanoate [mitochondria]

1507. MAR03789
   methylmalonate [cytosol] <=> methylmalonate [mitochondria]

1508. MAR03818
   L-glutamate 5-semialdehyde [cytosol] <=> L-glutamate 5-semialdehyde [mitochondria]

1509. MAR03946
   H2O2 [cytosol] <=> H2O2 [mitochondria]

1510. MAR03950
   5,10-methylene-THF [cytosol] <=> 5,10-methylene-THF [mitochondria]

1511. MAR03952
   THF [cytosol] <=> THF [mitochondria]

1512. MAR03954
   aminoacetone [mitochondria] => aminoacetone [cytosol]

1513. Assumed Passive Diffusion into Extracellular Space (MAR11955)
   aminoacetone [extracellular] <=> aminoacetone [cytosol]

1514. MAR04266
   nicotinamide D-ribonucleotide [cytosol] <=> nicotinamide D-ribonucleotide [mitochondria]

1515. MAR04684
   phenylacetaldehyde [cytosol] + H+ [inner mitochondria] => H+ [mitochondria] + phenylacetaldehyde [mitochondria]

1516. Intracellular Transport of Pacald (MAR11296)
   phenylacetaldehyde [cytosol] <=> phenylacetaldehyde [mitochondria]

1517. MAR04720
   pantetheine [cytosol] <=> pantetheine [mitochondria]

1518. MAR04729
   N-pantothenoylcysteine [cytosol] <=> N-pantothenoylcysteine [mitochondria]

1519. MAR04754
   protoporphyrinogen IX [cytosol] => protoporphyrinogen IX [mitochondria]
   Genes: V3C99_001963

1520. MAR04756
   protoporphyrin [cytosol] <=> protoporphyrin [mitochondria]
   Genes: V3C99_001963

1521. MAR04760
   heme [cytosol] <=> heme [mitochondria]
   Genes: V3C99_001963
   Evidence: PMID 17785948

1522. MAR04850
   dUMP [mitochondria] => dUMP [cytosol]
   Evidence: PMID 12657464, 14519855, 16194150

1523. MAR07859
   dUMP [cytosol] <=> dUMP [nucleus]

1524. MAR04874
   NH3 [cytosol] <=> NH3 [mitochondria]
   Evidence: PMID 3888072

1525. MAR04888
   H2O [cytosol] <=> H2O [mitochondria]
   Genes: V3C99_013863 or V3C99_013864 or V3C99_013865
   Evidence: PMID 3888072, 4684694

1526. MAR04898
   O2 [cytosol] <=> O2 [mitochondria]

1527. MAR04905
   ATP [cytosol] + Pi [mitochondria] => ATP [mitochondria] + Pi [cytosol]
   Evidence: PMID 8132483

1528. MAR04914
   CoA [cytosol] <=> CoA [mitochondria]
   Genes: V3C99_003138
   Evidence: PMID 14598172, 19429682

1529. MAR04922
   CO2 [cytosol] <=> CO2 [mitochondria]
   Evidence: PMID 3888072, 911815

1530. MAR04951
   urea [cytosol] <=> urea [mitochondria]
   Genes: V3C99_013343 or V3C99_015059 or V3C99_015362 or V3C99_018763
   Evidence: PMID 10505683, 10747366, 11546670, 12571750, 12856182, 8514890, 9124577

1531. MAR04979
   thymine [cytosol] => thymine [mitochondria]
   Evidence: PMID 12838422, 168203, 3728675, 8438778, 12006583, 14747464, 16595656, 17187757, 17279066, 6778226, 7479738, 7419607, 1260500

1532. MAR04998
   dGMP [mitochondria] => dGMP [cytosol]

1533. MAR08492
   dGMP [cytosol] <=> dGMP [lysosome]

1534. MAR13085
   dGMP [cytosol] <=> dGMP [nucleus]

1535. MAR05014
   dihydrothymine [mitochondria] => dihydrothymine [cytosol]
   Evidence: PMID 1260500

1536. Transport of 5, 6-Dihydrothymine, Sodium Symport (MAR09981), EC 3.1.1.4
   dihydrothymine [cytosol] + Na+ [cytosol] <=> Na+ [extracellular] + dihydrothymine [extracellular]

1537. Transport of 5, 6-Dihydrothymine, Diffusion (MAR09982), EC 3.1.1.4
   dihydrothymine [cytosol] <=> dihydrothymine [extracellular]

1538. MAR05015
   (R)-3-hydroxybutanoate [mitochondria] + H+ [inner mitochondria] => (R)-3-hydroxybutanoate [cytosol] + H+ [mitochondria]

1539. MAR05022
   NH4+ [cytosol] <=> NH4+ [mitochondria]
   Genes: V3C99_014399 or V3C99_016113

1540. MAR05036
   guanosine [mitochondria] => guanosine [cytosol]
   Genes: V3C99_006581 or V3C99_006620 or V3C99_008875 or V3C99_017588 or V3C99_018903
   Evidence: PMID 12838422, 12006583, 14747464, 16595656, 17187757, 17279066, 7479738

1541. MAR05037
   guanosine [cytosol] <=> guanosine [extracellular]
   Genes: V3C99_006581 or V3C99_006620 or V3C99_008875 or V3C99_017588 or V3C99_018903
   Evidence: PMID 12838422, 12006583, 14747464, 16595656, 17187757, 17279066, 7479738

1542. MAR05129
   guanosine [extracellular] + Na+ [extracellular] => guanosine [cytosol] + Na+ [cytosol]
   Genes: V3C99_013328
   Evidence: PMID 12856181, 10772724

1543. MAR07729
   guanosine [cytosol] <=> guanosine [lysosome]
   Genes: V3C99_006581 or V3C99_006620 or V3C99_008875 or V3C99_017588 or V3C99_018903

1544. Guanosine Transport in via Proton Symport Reversible (MAR09889)
   guanosine [extracellular] + H+ [extracellular] <=> guanosine [cytosol] + H+ [cytosol]
   Genes: V3C99_013328

1545. MAR06360
   guanosine [extracellular] + 2 Na+ [extracellular] => guanosine [cytosol] + 2 Na+ [cytosol]
   Genes: V3C99_013328
   Evidence: PMID 12856181

1546. MAR05043
   Pi [cytosol] + H+ [inner mitochondria] => H+ [mitochondria] + Pi [mitochondria]
   Genes: V3C99_008670
   Evidence: PMID 14598172, 18406340, 2670944, 8132483

1547. MAR05222
   mitoApo-[ACP] [cytosol] => mitoApo-[ACP] [mitochondria]

1548. MAR05223
   mitothioredoxin [cytosol] => mitothioredoxin [mitochondria]

1549. MAR05225
   STAR [mitochondria] => STAR [cytosol]

1550. MAR05224
   STAR [cytosol] => STAR [lysosome]

1551. MAR05227
   apocytochrome-C [cytosol] <=> apocytochrome-C [mitochondria]

1552. MAR05304
   dTMP [cytosol] <=> dTMP [mitochondria]
   Evidence: PMID 17124168

1553. MAR05361
   propanoyl-CoA [cytosol] <=> propanoyl-CoA [mitochondria]

1554. ATP:ADP phosphatransferase (MAR06328)
   ADP [cytosol] + ATP [mitochondria] <=> ADP [mitochondria] + ATP [cytosol]
   Genes: V3C99_001284
   Evidence: PMID 1459, 18406340, 8132483, 14598172

1555. MAR06338
   ATP [mitochondria] + dATP [cytosol] => ATP [cytosol] + dATP [mitochondria]
   Genes: V3C99_009828
   Evidence: PMID 14598172

1556. Antiport of thiamine-phosphate and dATP (MAR20182)
   dATP [cytosol] + thiamin-P [mitochondria] <=> dATP [mitochondria] + thiamin-P [cytosol]
   Genes: V3C99_009828
   Evidence: PMID 17035501

1557. Antiport of thiamine-diphosphate and dATP (MAR20183)
   dATP [cytosol] + thiamin-PP [mitochondria] <=> dATP [mitochondria] + thiamin-PP [cytosol]
   Genes: V3C99_009828
   Evidence: PMID 17035501

1558. Antiport of thiamine-diphosphate and thiamine-phosphate (MAR20181)
   thiamin-P [cytosol] + thiamin-PP [mitochondria] <=> thiamin-P [mitochondria] + thiamin-PP [cytosol]
   Genes: V3C99_009828
   Evidence: PMID 17035501

1559. Thiamine Monophosphate Transport (Passive - Red Blood Cell) (MAR11319)
   thiamin-P [extracellular] <=> thiamin-P [cytosol]
   Evidence: PMID 21749716

1560. MAR06339
   ATP [mitochondria] + dGTP [cytosol] => ATP [cytosol] + dGTP [mitochondria]
   Genes: V3C99_009828
   Evidence: PMID 14598172

1561. MAR06340
   ATP [mitochondria] + dUTP [cytosol] => ATP [cytosol] + dUTP [mitochondria]
   Genes: V3C99_009828
   Evidence: PMID 14598172

1562. MAR06341
   ADP [mitochondria] + dATP [cytosol] => ADP [cytosol] + dATP [mitochondria]
   Genes: V3C99_009828
   Evidence: PMID 14598172

1563. MAR06342
   ADP [mitochondria] + dGTP [cytosol] => ADP [cytosol] + dGTP [mitochondria]
   Genes: V3C99_009828
   Evidence: PMID 14598172

1564. MAR06343
   ADP [mitochondria] + dUTP [cytosol] => ADP [cytosol] + dUTP [mitochondria]
   Genes: V3C99_009828
   Evidence: PMID 14598172

1565. MAR06438
   3-carboxy-alpha-chromanol [cytosol] <=> 3-carboxy-alpha-chromanol [mitochondria]

1566. MAR06454
   gamma-carboxyethyl-hydroxychroman [mitochondria] => gamma-carboxyethyl-hydroxychroman [cytosol]

1567. MAR06455
   5-carboxy-gamma-chromanol [mitochondria] + H+ [mitochondria] => 5-carboxy-gamma-chromanol [cytosol] + H+ [cytosol]

1568. MAR06469
   13-carboxy-gamma-tocopherol [cytosol] => 13-carboxy-gamma-tocopherol [mitochondria]

1569. MAR06513
   FAD [mitochondria] + FADH2 [cytosol] <=> FAD [cytosol] + FADH2 [mitochondria]

1570. MAR06517
   hydrogen-cyanide [cytosol] <=> hydrogen-cyanide [mitochondria]

1571. MAR06618
   thioredoxin [cytosol] + H+ [inner mitochondria] => H+ [mitochondria] + thioredoxin [mitochondria]

1572. MAR06620
   oxidized thioredoxin [cytosol] + H+ [inner mitochondria] => H+ [mitochondria] + oxidized thioredoxin [mitochondria]

1573. MAR06890
   4-hydroxybenzoate [cytosol] <=> 4-hydroxybenzoate [mitochondria]

1574. MAR06902
   all-trans-decaprenyl-diphosphate [cytosol] <=> all-trans-decaprenyl-diphosphate [mitochondria]

1575. MAR07638
   H+ [cytosol] => H+ [mitochondria]
   Genes: V3C99_015161

1576. MAR07708
   glyoxalate [cytosol] <=> glyoxalate [mitochondria]

1577. MAR07757
   succinyl-CoA [cytosol] + H+ [inner mitochondria] => H+ [mitochondria] + succinyl-CoA [mitochondria]
   Genes: V3C99_005162

1578. MAR07769
   SAH [cytosol] + SAM [mitochondria] <=> SAH [mitochondria] + SAM [cytosol]
   Genes: V3C99_001800
   Evidence: PMID 14674884

1579. MAR07833
   ATP [mitochondria] + dTTP [cytosol] => ATP [cytosol] + dTTP [mitochondria]
   Genes: V3C99_009828

1580. MAR07834
   ADP [mitochondria] + dTTP [cytosol] => ADP [cytosol] + dTTP [mitochondria]
   Genes: V3C99_009828

1581. MAR07845
   ADP [mitochondria] + dCTP [cytosol] => ADP [cytosol] + dCTP [mitochondria]
   Genes: V3C99_009828

1582. MAR07846
   ATP [mitochondria] + dCTP [cytosol] => ATP [cytosol] + dCTP [mitochondria]
   Genes: V3C99_009828

1583. MAR07897
   ITP [cytosol] <=> ITP [mitochondria]

1584. MAR07899
   dITP [cytosol] <=> dITP [mitochondria]

1585. MAR07914
   10-formyl-THF-glu(5) [mitochondria] => 10-formyl-THF-glu(5) [cytosol]